SHOC1: pathway-derived functional interactions
Reactome functional interaction network. Organism: Homo sapiens.

- SHOC1 is acted on by [expression control] RAD21.